DNA without lesion (cpd25338) in ModelSEED biochemistry

MetaCyc CPD-8534

Formed in:
- DNA with lesion <=> DNA without lesion (rxn26022, EC 3.1.25.-)
- H2O + DNA with lesion <=> DNA without lesion (rxn42389, EC 3.1.25.-)